Organism: Shigella boydii serotype 18 (strain CDC 3083-94 / BS512)

Sub-pathway: adenosylcobalamin from cob(II)yrinate a,c-diamide
Step 7 of 7: Adenosylcobinamide-GDP ribazoletransferase, gene cobS (SbBS512_E0966), UniProt B2TWQ9, EC 2.7.8.26
  alpha-ribazole + adenosylcob(III)inamide-GDP = adenosylcob(III)alamin + GMP + H(+) [RHEA:16049]
  alpha-ribazole 5'-phosphate + adenosylcob(III)inamide-GDP = adenosylcob(III)alamin 5'-phosphate + GMP + H(+) [RHEA:23560]
  Cofactors: Mg(2+)
  Location: Cell inner membrane; Multi-pass membrane protein
  Evidence for the pathway: by sequence model

Sub-pathway: precorrin-2 from uroporphyrinogen III
Step 1 of 1: Siroheme synthase, gene cysG (SbBS512_E3744), UniProt B2U3H4, EC 2.1.1.107, 1.3.1.76, 4.99.1.4
  uroporphyrinogen III + 2 S-adenosyl-L-methionine = precorrin-2 + 2 S-adenosyl-L-homocysteine + H(+) [RHEA:32459]
  precorrin-2 + NAD(+) = sirohydrochlorin + NADH + 2 H(+) [RHEA:15613]
  siroheme + 2 H(+) = sirohydrochlorin + Fe(2+) [RHEA:24360]
  Function: Multifunctional enzyme that catalyzes the SAM-dependent methylations of uroporphyrinogen III at position C-2 and C-7 to form precorrin-2 via precorrin-1. Then it catalyzes the NAD-dependent ring dehydrogenation of precorrin-2 to yield sirohydrochlorin. Finally, it catalyzes the ferrochelation of sirohydrochlorin to yield siroheme.
  Evidence for the pathway: by sequence model

Sub-pathway: sirohydrochlorin from precorrin-2
Step 1 of 1: Siroheme synthase, gene cysG (SbBS512_E3744), UniProt B2U3H4, EC 2.1.1.107, 1.3.1.76, 4.99.1.4
  uroporphyrinogen III + 2 S-adenosyl-L-methionine = precorrin-2 + 2 S-adenosyl-L-homocysteine + H(+) [RHEA:32459]
  precorrin-2 + NAD(+) = sirohydrochlorin + NADH + 2 H(+) [RHEA:15613]
  siroheme + 2 H(+) = sirohydrochlorin + Fe(2+) [RHEA:24360]
  Function: Multifunctional enzyme that catalyzes the SAM-dependent methylations of uroporphyrinogen III at position C-2 and C-7 to form precorrin-2 via precorrin-1. Then it catalyzes the NAD-dependent ring dehydrogenation of precorrin-2 to yield sirohydrochlorin. Finally, it catalyzes the ferrochelation of sirohydrochlorin to yield siroheme.
  Evidence for the pathway: by sequence model

Pathway: adenosylcobalamin biosynthesis (cofactor biosynthesis) in Shigella boydii serotype 18 (strain CDC 3083-94 / BS512).
